Glycan: (Gal)3 (GlcNAc)5 (LFuc)1 (Man)3 (Neu5Ac)3
KEGG glycan G04430

## Properties
  Mass: 3026.8
  Composition: (Gal)3 (GlcNAc)5 (LFuc)1 (Man)3 (Neu5Ac)3

## Cross-references
  CCSD
  GlyTouCan: G49616WZ
  JCGGDB: JCGG-STR010943
